Reaction: O2 + N-(5Z,8Z,11Z,14Z-eicosatetraenoyl)-ethanolamine = (5S)-5-hydroperoxyanandamide
Mass and charge balanced.
Compounds:
- O2 (MNXM735438; chebi:15379), O2, charge 0, SMILES O=O
- N-(5Z,8Z,11Z,14Z-eicosatetraenoyl)-ethanolamine (MNXM737355; chebi:2700), C22H37NO2, charge 0, SMILES CCCCC/C=C\C/C=C\C/C=C\C/C=C\CCCC(=O)NCCO
- (5S)-5-hydroperoxyanandamide (MNXM819435; metacycM:CPD-22251), C22H37NO4, charge 0, SMILES CCCCC/C=C\C/C=C\C/C=C\C=C\[C@H](CCCC(=O)NCCO)OO

The same reaction in each source database:
- MetaCyc: anandamide + dioxygen => (5S)-5-hydroperoxyanandamide

Names: arachidonate 5-lipoxygenase
EC numbers: 1.13.11.34 (arachidonate 5-lipoxygenase)
Source identifiers: MetaCyc RXN-20571
MetaNetX MNXR164918
